EC 2.1.1.289: cobalt-precorrin-7 (C(5))-methyltransferase

Class: Transferases (EC 2.-.-.-) > Transferring one-carbon groups (EC 2.1.-.-) > Methyltransferases (EC 2.1.1.-)
Reaction catalysed:
- Co-precorrin-7 + S-adenosyl-L-methionine = Co-precorrin-8X + S-adenosyl-L-homocysteine + H(+)
Rhea reactions: Co-precorrin-7 + S-adenosyl-L-methionine = Co-precorrin-8X + S-adenosyl-L-homocysteine + H(+) (RHEA:34591)
Comments:
- This enzyme catalyzes the methylation at C-5 of cobalt-precorrin-7, a step in the anaerobic (early cobalt insertion) adenosylcobalamin biosynthesis pathway.
- The equivalent activity in the aerobic adenosylcobalamin biosynthesis pathway is catalyzed by the bifunctional enzyme EC 2.1.1.132.
Pathways recorded on its proteins:
- Cofactor biosynthesis; adenosylcobalamin biosynthesis; cob(II)yrinate a,c-diamide from sirohydrochlorin (anaerobic route) (4)

Swiss-Prot proteins (4 in 4 organisms):
- Methanocaldococcus jannaschii (strain ATCC 43067 / DSM 2661 / JAL-1 / JCM 10045 / NBRC 100440) (Methanococcus jannaschii): cbiE (Q58917)
- Priestia megaterium (Bacillus megaterium): cbiET (O87694)
- Salmonella typhi: cbiE (P0A2H2)
- Salmonella typhimurium (strain LT2 / SGSC1412 / ATCC 700720): cbiE (P0A2H1)
